Organism: Thermotoga maritima (strain ATCC 43589 / DSM 3109 / JCM 10099 / NBRC 100826 / MSB8)

Member: Flavin-dependent thymidylate synthase, gene thyX (TM_0449), UniProt Q9WYT0, EC 2.1.1.148
  dUMP + (6R)-5,10-methylene-5,6,7,8-tetrahydrofolate + NADPH + H(+) = dTMP + (6S)-5,6,7,8-tetrahydrofolate + NADP(+) [RHEA:29043] PMID:12791256, PMID:19370033
  dUMP + formaldehyde + NADPH + H(+) = dTMP + NADP(+) + H2O [RHEA:68268] PMID:34315871
  Cofactors: FAD
  Function: Catalyzes the reductive methylation of 2'-deoxyuridine-5'-monophosphate (dUMP or deoxyuridylate) to 2'-deoxythymidine-5'-monophosphate (dTMP or deoxythymidylate) while utilizing 5,10-methylenetetrahydrofolate (mTHF) as the methylene donor, and NAD(P)H and FADH(2) as the reductant. This reaction is a critical step in DNA biosynthesis (PubMed:12791256, PubMed:19370033). Can also use formaldehyde instead of mTHF as a direct methylene donor for dTMP synthesis. However, the tighter binding of ThyX to mTHF (KD of 4 uM) compared to formaldehyde (KD of 20 mM) confirms that methylene tetrahydrofolate acts as the biological carbon donor for ThyX, serving as a formaldehyde carrier/transporter and thus avoiding genotoxic effects (PubMed:34315871).
  Evidence for the pathway: by sequence model

Pathway: dTTP biosynthesis (pyrimidine metabolism) in Thermotoga maritima (strain ATCC 43589 / DSM 3109 / JCM 10099 / NBRC 100826 / MSB8).
